Type: small molecule
Organism: Homo sapiens

Targets:
[this small molecule] up-regulates the quantity of (6S)-5,6,7,8-tetrahydrofolate(2-) (small molecule) as its precursor. PMID 21876184

Regulator: dihydrofolate(2-)
Identifier: CHEBI:57451